Ccl19: innate immunity interactions
Curated in InnateDB. Organism: Mus musculus.

- CCR10 interacts with Ccl19 (physical association). competition binding, epithelial cell, embryonic kidney cell line, PMID 10706668
- Ccl19 interacts with CCRL1 (physical association). competition binding, PMID 10706668; biochemical, PMID 10706668